Organism: Staphylococcus aureus (strain MSSA476)

Sub-pathway: (S)-tetrahydrodipicolinate from L-aspartate
Step 3 of 4: 4-hydroxy-tetrahydrodipicolinate synthase, gene dapA (SAS1336), UniProt Q6G9G6, EC 4.3.3.7
  L-aspartate 4-semialdehyde + pyruvate = (2S,4S)-4-hydroxy-2,3,4,5-tetrahydrodipicolinate + H2O + H(+) [RHEA:34171]
  Location: Cytoplasm
  Function: Catalyzes the condensation of (S)-aspartate-beta-semialdehyde [(S)-ASA] and pyruvate to 4-hydroxy-tetrahydrodipicolinate (HTPA).
  Evidence for the pathway: by sequence model
Step 4 of 4: 4-hydroxy-tetrahydrodipicolinate reductase, gene dapB (SAS1337), UniProt Q6G9G5, EC 1.17.1.8
  (S)-2,3,4,5-tetrahydrodipicolinate + NAD(+) + H2O = (2S,4S)-4-hydroxy-2,3,4,5-tetrahydrodipicolinate + NADH + H(+) [RHEA:35323]
  (S)-2,3,4,5-tetrahydrodipicolinate + NADP(+) + H2O = (2S,4S)-4-hydroxy-2,3,4,5-tetrahydrodipicolinate + NADPH + H(+) [RHEA:35331]
  Location: Cytoplasm
  Evidence for the pathway: by sequence model

Sub-pathway: LL-2,6-diaminopimelate from (S)-tetrahydrodipicolinate (acetylase route)
Step 1 of 3: 2,3,4,5-tetrahydropyridine-2,6-dicarboxylate N-acetyltransferase, gene dapH (SAS1338), UniProt Q6G9G4, EC 2.3.1.89
  (S)-2,3,4,5-tetrahydrodipicolinate + acetyl-CoA + H2O = L-2-acetamido-6-oxoheptanedioate + CoA [RHEA:13085]
  Function: Catalyzes the transfer of an acetyl group from acetyl-CoA to tetrahydrodipicolinate.
  Evidence for the pathway: by sequence model

Sub-pathway: LL-2,6-diaminopimelate from (S)-tetrahydrodipicolinate (succinylase route)
Step 3 of 3: Succinyl-diaminopimelate desuccinylase, gene dapE (SAS1926), UniProt Q6G7T6, EC 3.5.1.18
  N-succinyl-(2S,6S)-2,6-diaminopimelate + H2O = (2S,6S)-2,6-diaminopimelate + succinate [RHEA:22608]
  Cofactors: Zn(2+), Co(2+)
  Evidence for the pathway: by similarity

Pathway: L-lysine biosynthesis via DAP pathway (amino-acid biosynthesis) in Staphylococcus aureus (strain MSSA476).
